MUC5B Hsap promotes coexistence of competing oral bacterial species
GO-CAM causal activity model. Organism: Homo sapiens.
PMID:28117832: "dual-species model is composed of Streptococcus sanguinis JFP36 and S. mutans UA159 which compete in oral the cavity"

Activities:
1. activity of MUC5B [PMID 28117832]
   is causally upstream of or within negative regulation of single-species biofilm formation in or on host organism [PMID 28117832]

2. activity of MUC5B [PMID 28117832]
   is causally upstream of or within host-mediated modulation of oral microbiota composition [PMID 28117832]

Gene products: MUC5B